Organism: Homo sapiens

Complexes listed under this subunit:
1. [this subunit], PHETA1 [PDB; PDB:3qis]
2. HT_DM_Cluster418: INPP5B, [this subunit], PHETA2, PHETA1 [Compleat; PMID 22036573]

Subunit: OCRL